# Uncharacterized protein ynbB (ynbB, b1409, UniProt P76091)

Organism: Escherichia coli K-12 MG1655
EC: 2.7.7.41
Location: Cell membrane; Multi-pass membrane protein (Potential)
General function: Involved in transferase activity, transferring phosphorus-containing groups
Specific function: Unknown Function

## Reactions
Cytidine triphosphate + PA(16:0/16:0) <=> Pyrophosphate + CDP-diacylglycerol

## Metabolites
Cytidine triphosphate; PA(16:0/16:0); Pyrophosphate

## Gene Ontology
Component: cell part; membrane
Function: catalytic activity; transferase activity; transferase activity, transferring phosphorus-containing groups

## References
PMID 9097039, PMID 9278503, PMID 16738553